Eif3a: innate immunity interactions
Curated in InnateDB. Organism: Mus musculus.

- Eed interacts with Eif3a (physical association). coimmunoprecipitation, stem cell, embryo, PMID 24457600; affinity chromatography technology, PMID 24457600
- Eif3a interacts with Eif4b (physical association). anti bait coimmunoprecipitation, embryonic fibroblast cell line, PMID 19289497
- Eif3a physically interacts with Eif3b (physical interaction). coimmunoprecipitation, fibroblast, PMID 16541103
- Eif4g1 interacts with Eif3a (physical association). coimmunoprecipitation, fibroblast, PMID 16541103; anti bait coimmunoprecipitation, PMID 16541103